Causal activity model. Organism: Saccharomyces cerevisiae S288C.

1. tRNA binding, enabled by QRI7 [direct assay: PMID 33277478]

2. tRNA binding, enabled by CGI121 [direct assay: PMID 33277478]
Other statements:
- CGI121
- tRNA binding

Gene products: CGI121, QRI7

Model: QRI7 and CGI121 bind tRNA